Kinetic measurements of one enzymatic reaction
Homo sapiens: aldehyde dehydrogenase (NAD+) (EC 1.2.1.3). Source: Aldehyde dehydrogenase. Covalent intermediate in aldehyde dehydrogenation and ester hydrolysis (PMID 1546951).
  - forward direction; tissue liver; rate law Michaelis-Menten; pH 7, 25 °C; concentration(unknown compound) 4e-08 to 1.8e-05 M, kcat 3.333e-08 to 6.667e-08 mol s^-1 g^-1, concentration(p-(dimethylamino)cinnamoylimidazole) 1e-07 to 1e-05 M, Km(p-(dimethylamino)cinnamoylimidazole) 8e-07 M
Homo sapiens: aldehyde dehydrogenase (NAD+) (EC 1.2.1.3), ALDH2 (P05091). Source: Aldehyde dehydrogenase. Covalent intermediate in aldehyde dehydrogenation and ester hydrolysis (PMID 1546951).
  - forward direction; tissue liver; rate law Michaelis-Menten; pH 7, 25 °C; kcat 1.667e-07 to 3.333e-07 mol s^-1 g^-1, concentration(p-(dimethylamino)cinnamoylimidazole) 1e-07 to 1e-05 M, concentration(unknown compound) 4e-08 to 1.8e-05 M, Km(p-(dimethylamino)cinnamoylimidazole) 2e-07 to 6e-07 M

Reaction: H2O + p-(dimethylamino)cinnamoylimidazole <-> Imidazole + p-(dimethylamino)cinnamate (SABIO-RK)